Relations of Homo sapiens ATP5PD in Comparative Toxicogenomics Database, through Pathway Commons
Pathway Commons computed the links between genes from records about chemicals. Many just mean that two genes share a chemical or a treatment in the cited papers.

ATP5PD has its expression controlled by NAT10 [PMID 35877022]; PON1 [PMID 21673326].
ATP5PD has its state changed by AQP7 [PMID 11972053, 32406909]; AQP9 [PMID 11972053, 19341753, 32406909]; AS3MT [PMID 28537708, 32406909]; CTSL [PMID 23968587, 32406909]; GSTO1 [PMID 16930657, 32406909]; PNP [PMID 12928150, 19248796, 32406909]; SLCO1B1 [PMID 16479312, 32406909].
ATP5PD is affected by 1-nitropyrene [PMID 29078374]; 17beta-estradiol [PMID 23019147]; 3-methyladenine [PMID 29078374]; 4,4'-sulfonyldiphenol [PMID 34186270]; Lactic Acid [PMID 30851411]; N-methyl-4-phenylpyridinium [PMID 24675778]; Selenium [PMID 19244175]; arsenite(3-) [PMID 32406909]; atrazine [PMID 22378314]; benzo[a]pyrene [PMID 27901495]; benzo[e]pyrene [PMID 30157460]; bisphenol A [PMID 21786754, 25181051, 30903817, 37567409, 37664457]; chloropicrin [PMID 26352163]; deoxynivalenol [PMID 33890134]; diallyl trisulfide [PMID 16344271]; dicrotophos [PMID 28302478]; disodium selenite [PMID 18175754]; diuron [PMID 35967413]; dopamine [PMID 24675778]; doxorubicin [PMID 29385562, 29803840]; ethanol [PMID 29432896]; hydrogen peroxide [PMID 34581912]; ivermectin [PMID 32959892]; methapyrilene [PMID 30157460]; microcystin RR [PMID 19111056].
ATP5PD is affected by perfluorooctane-1-sulfonic acid [PMID 24301089]; sodium dodecyl sulfate [PMID 21469165]; taurine [PMID 29078374]; triterpene [PMID 18422750]; tunicamycin [PMID 22378314]; valproic acid [PMID 23179753].
ATP5PD is in a complex with G3BP1.